PTCH1 (Homo sapiens): relations recorded in Comparative Toxicogenomics Database
Pathway Commons computed the links between genes from records about chemicals. Many just mean that two genes share a chemical or a treatment in the cited papers.

PTCH1 has its expression controlled by AGT; FGF8 [PMID 17085092]; HHIP [PMID 18559595]; INS [PMID 28628672]; MEG3 [PMID 34608745]; NOG [PMID 27188386]; SHH [PMID 17085092, 33070227]; TP53 [PMID 19946333].
PTCH1 is affected by 17beta-estradiol [PMID 31646340, 32622090]; 3-isobutyl-1-methyl-7H-xanthine [PMID 28628672]; 4,4'-sulfonyldiphenol [PMID 28628672, 31601247]; 5-aza-2'-deoxycytidine [PMID 21095227]; 5-fluorouracil [PMID 16391804, 18776995, 25190613]; Arsenic [PMID 25304211]; Arsenic Trioxide [PMID 21183792, 23861973, 24685274]; CGP 52608 [PMID 28238834]; Copper [PMID 30911355]; Cyclopamine [PMID 26710974]; DDE [PMID 25386960]; Delta(9)-tetrahydrocannabinol [PMID 29691375]; N(alpha)-methyl-L-tryptophan [PMID 31054353]; Resveratrol [PMID 20878097, 22301921, 25190613]; S-(1,2-dichlorovinyl)-L-cysteine [PMID 35811015]; all-trans-retinoic acid [PMID 17085092]; androgen [PMID 26710974]; aristolochic acid A [PMID 33212167]; arsenite(3-) [PMID 23974009, 31646340]; azathioprine [PMID 18854826]; benzo[a]pyrene [PMID 27901495, 30157460]; benzo[a]pyrene diol epoxide I [PMID 19150397]; benzoates [PMID 29472718]; bisphenol A [PMID 28628672]; butanal [PMID 26079696].
PTCH1 is affected by cadmium atom [PMID 31646340, 35301059, 37325564]; captopril [PMID 31181250]; chelator [PMID 30911355]; cisplatin [PMID 27392435]; dexamethasone [PMID 28628672]; diazinon [PMID 22964155]; dorsomorphin [PMID 27188386]; entinostat [PMID 26272509, 27188386]; ethanol [PMID 23378141, 30319688]; folic acid [PMID 23378141]; formaldehyde [PMID 20655997]; fulvestrant [PMID 31601247, 31646340]; gemcitabine [PMID 20103597]; goralatide [PMID 31181250]; indometacin [PMID 28628672]; irinotecan [PMID 16391804]; lead(0) [PMID 37386098]; lipopolysaccharide [PMID 35811015]; melittin [PMID 26189965]; mono(2-ethylhexyl) phthalate [PMID 26710974]; phenylmercury acetate [PMID 26272509, 27188386]; potassium chromate [PMID 22714537]; quercetin [PMID 21632981, 33070227]; silicon dioxide [PMID 25895662]; sunitinib [PMID 31533062].
PTCH1 is affected by trichostatin A [PMID 22723015, 24935251, 26272509, 27188386]; triptonide [PMID 30610878]; valproic acid [PMID 19101580, 23179753, 24896083, 25979313, 26272509, 27188386 and 1 more]; vorinostat [PMID 19421011, 26272509, 27188386].
PTCH1 is in a complex with RORA.